Biotin biosynthesis in Mycolicibacterium vanbaalenii (strain DSM 7251 / JCM 13017 / BCRC 16820 / KCTC 9966 / NRRL B-24157 / PYR-1) (Mycobacterium vanbaalenii)

Class: Cofactor biosynthesis

Member: 8-amino-7-oxononanoate synthase, gene Mvan_2789, UniProt A1T8U6, EC 2.3.1.47
  6-carboxyhexanoyl-[ACP] + L-alanine + H(+) = (8S)-8-amino-7-oxononanoate + holo-[ACP] + CO2 [RHEA:42288]
  Cofactors: pyridoxal 5'-phosphate
  Function: Catalyzes the decarboxylative condensation of pimeloyl-[acyl-carrier protein] and L-alanine to produce 8-amino-7-oxononanoate (AON), [acyl-carrier protein], and carbon dioxide.

Sub-pathway: biotin from 7,8-diaminononanoate
Step 1 of 2: ATP-dependent dethiobiotin synthetase BioD, gene bioD (Mvan_2790), UniProt A1T8U7, EC 6.3.3.3
  (7R,8S)-7,8-diammoniononanoate + CO2 + ATP = (4R,5S)-dethiobiotin + ADP + phosphate + 3 H(+) [RHEA:15805]
  Cofactors: Mg(2+)
  Location: Cytoplasm
  Function: Catalyzes a mechanistically unusual reaction, the ATP-dependent insertion of CO2 between the N7 and N8 nitrogen atoms of 7,8-diaminopelargonic acid (DAPA, also called 7,8-diammoniononanoate) to form a ureido ring.
  Evidence for the pathway: by sequence model
Step 2 of 2: Biotin synthase, gene bioB (Mvan_2793), UniProt A1T8V0, EC 2.8.1.6
  (4R,5S)-dethiobiotin + (sulfur carrier)-SH + 2 reduced [2Fe-2S]-[ferredoxin] + 2 S-adenosyl-L-methionine = (sulfur carrier)-H + biotin + 2 5'-deoxyadenosine + 2 L-methionine + 2 oxidized [2Fe-2S]-[ferredoxin] [RHEA:22060]
  Cofactors: [4Fe-4S] cluster, [2Fe-2S] cluster
  Evidence for the pathway: by sequence model
